Regulon: AT5G26630 regulon
Species: Arabidopsis thaliana
Database: AGRIS AtRegNet
Regulator gene: MADS-box transcription factor family protein

Activated targets (1):
- CESA4 (AT5G44030), cellulose synthase A4: direct, Kim et al.
